Schematic depicting genes in the PLC signalling pathway
SRSF1 mediates cytokine-induced impaired imatinib sensitivity in chronic myeloid leukemia. Joanna R Sinnakannu, et al. Leukemia. ;34(7):1787-1798. PMC7682023, F5

Schematic depicting genes in the PLC signalling pathway. Red and green arrows represent up and down-regulated genes respectively based on RNA-sequencing analysis of T7SRSF1 (SRSF1 overexpressing) compared to EV K562 (vector control) cells after 48 h 0.5 μM IM treatment.

Possible Homo sapiens genes, matched automatically to the figure's text: PLCG2, PLCL2, PLCB2
